GALC: innate immunity interactions
Curated in InnateDB. Organism: Homo sapiens.

- Complex of 14 interactors (physical association). anti tag coimmunoprecipitation, epithelial cell, embryonic kidney cell line, PMID 22792062